ZC3H4 (zinc finger CCCH-type containing 4)
Signalling relations curated in SPIKE. Organism: Homo sapiens.

- Upstream: ATM regulates (effect not stated) ZC3H4 by phosphorylation [Matsuoka 2007, PMID 17525332]